Relations of Homo sapiens ZFTA in Comparative Toxicogenomics Database, through Pathway Commons

ZFTA is affected by 17beta-estradiol [PMID 31614463]; N,N,N',N'-tetrakis(2-pyridylmethyl)ethylenediamine [PMID 12756304]; aflatoxin B1 [PMID 30157460]; butanal [PMID 26079696]; cyclosporin A [PMID 20106945, 27989131]; doxorubicin [PMID 29803840]; paracetamol [PMID 21420995, 33387578]; sunitinib [PMID 31533062]; urethane [PMID 28818685]; valproic acid [PMID 24935251, 25979313, 28001369, 29154799]; vorinostat [PMID 27188386]; zinc sulfate [PMID 12756304].